# 2 4-[[(3S)-4-Amino-3-hydroxybutyl]-hydroxyamino]-4-oxobutanoic acid + ATP <=> Pre-alcaligin + Diphosphate + AMP
KEGG reaction R13591

[Equation]
2 4-[[(3S)-4-Amino-3-hydroxybutyl]-hydroxyamino]-4-oxobutanoic acid + ATP <=> Pre-alcaligin + Diphosphate + AMP

[Orthologs]
- alcaligin synthetase (alcC, K28700)
